Pathway figure: Classification of resistance mechanisms to BRAF inhibitors
Paper: Resistance surveillance in a BRAF mutant melanoma patient on long-term BRAF-inhibitor treatment. Gabriel Mak, et al. Melanoma Res. 2014 Aug;24(4):408-412. PMC4086757, F1
Text mining of the figure suggests these Homo sapiens genes: IGF1R, PDGFRB, NRAS, BRAF, PTEN, MTOR, CDK4
Text mining of the figure suggests these Mus musculus genes: Pdgfrb, Nras, ras, Braf, Pten, Mtor, Cdk4

Caption: Classification of resistance mechanisms to BRAF inhibitors. The figure shows a classification system for both de-novo and acquired resistance mechanisms to the selective BRAF inhibitors relative to the BRAF mutation. Such resistance mechanisms may lie upstream, downstream or at the same level along the mitogen-activated protein kinase pathway, or act through a bypass signalling pathway. AKT, protein kinase B; BRAF, v-raf murine sarcoma viral oncogene homologue B1; COT, P MAP3K8/mitogen-activated protein kinase kinase kinase 8; ERK, extracellular signal-regulated kinase; GCN, gene copy number; IGF-1R, insulin-like growth factor 1 receptor; MEK, mitogen-activated protein kinase kinase; mTOR, mammalian target of rapamycin; NRAS, neuroblastoma RAS viral oncogene homologue; PDGFR-β, platelet-derived growth factor receptor β; PI3K, phosphoinositide 3-kinase; PTEN, phosphatase and tensin homologue; RAS, rat sarcoma; RTK, receptor tyrosine kinase. Modified from Lemech et al. .
